EC 1.14.12.25: p-cumate 2,3-dioxygenase (BRENDA)
Reaction: p-cumate + NADH + H+ + O2 = (2R,3S)-2,3-dihydroxy-2,3-dihydro-p-cumate + NAD+
Class: Oxidoreductases > Acting on paired donors, with incorporation or reduction of molecular oxygen > With NADH or NADPH as one donor, and incorporation of two atoms of oxygen into the other donor
Synonyms: CmtAa, CmtAb, CmtAc, CmtAd, p-cumate dioxygenase
KEGG pathways: Microbial metabolism in diverse environments
MetaCyc pathways: p-cumate degradation to 2-hydroxypentadienoate

Protein in Pseudomonas putida: studied in [DeFrank 1977, Wigmore 1980, Eaton 1995]; cmtAa (Q51973), cmtAb (Q51974), cmtAc (Q51975), cmtAd (Q51978) (Q51973 i,e, subunit CmtAa, Q51974 i.e. subunit CmtAb, Q51975 i.e. subunit CmtAc, Q51978 i.e. subunit CmtAd) [Eaton 1996]
Natural substrates and products in Pseudomonas putida: p-cumate + NADH + H+ + O2 -> 2,3-dihydroxy-2,3-dihydro-p-cumate + NAD+ (product: the substrate for the ring cleavage of 2,3-dihydroxy-p-cumate is formed from p-cumate in two reactions via a dihydrodiol intermediate (2,3-dihydroxy-4-isopropylcyclohexa-4,6-dienoate). Both hydroxyl atoms of the dihydrodiol are derived from the same molecule of 02) [DeFrank 1977]
Substrates and products in Pseudomonas putida: indole-2-carboxylate + NADH + H+ + O2 -> 2,3-dihydroxy-2,3-dihydro-1H-indole-2-carboxylic acid + NAD+ (product rearranges spontaneously forming indigo, indirubin, and isatin) [Eaton 1995]; indole-3-carboxylate + NADH + H+ + O2 -> 2,3-dihydroxy-2,3-dihydro-1H-indole-3-carboxylic acid + NAD+ [Eaton 1995]; m-toluate + NADH + H+ + O2 -> 1,6-dihydroxy-5-methylcyclohexa-2,4-diene-1-carboxylic acid + NAD+ [Eaton 1995]; p-cumate + NADH + H+ + O2 -> 2,3-dihydroxy-2,3-dihydro-p-cumate + NAD+ [Eaton 1995]
Function in Pseudomonas putida: physiological function (a mutant of Pseudomonas putida, which is unable to grow with p-cumate, accumulates 2,3-dihydroxy-4-isoproplycyclohexa-4,6-dienoate. Both hydroxyl atoms of the dihydrodiol are derived from the same molecule of 02) [DeFrank 1977]
Variants in Pseudomonas putida: enrichment of mutants defective in the utilization of p-cymene as sole carbon source by incubation of cells in minimal growth media containing p-cymene, p-chlorotoluene, p-bromotoluene, alpha-chloro-p-xylene, or p-iodobenzoate. Several classes of mutants can be isolated, p-cymene hydroxylase and p-cumate 2,3-dioxygenase are likely to be multicomponent enzymes [Wigmore 1980]
Subunits in Pseudomonas putida: componentns of p-cumate 2,3-dioxygenase are subunit CmtAa to CmtAd, i.e. ferredoxin reductase, large subunit of the terminal dioxygenase, small subunit of the terminal dioxygenase, and ferredoxin, respectively [Eaton 1996]
Names used in Pseudomonas putida: CmtAa [Eaton 1996]; CmtAb [Eaton 1996]; CmtAc [Eaton 1996]; CmtAd [Eaton 1996]

Protein in Paraburkholderia xenovorans: studied in [Agullo 2017]
Natural substrates and products in Paraburkholderia xenovorans: p-cumate + NADH + H+ + O2 -> (2R,3S)-2,3-dihydroxy-2,3-dihydro-p-cumate + NAD+ [Agullo 2017]
Cofactors in Paraburkholderia xenovorans: NADH [Agullo 2017]
Names used in Paraburkholderia xenovorans: CmtAb [Agullo 2017]; p-cumate dioxygenase [Agullo 2017]

Protein in Pseudomonas putida DSM 6899: cmtAa (Q51973), cmtAb (Q51974), cmtAc (Q51975), cmtAd (Q51978) (Q51973 i,e, subunit CmtAa, Q51974 i.e. subunit CmtAb, Q51975 i.e. subunit CmtAc, Q51978 i.e. subunit CmtAd) [Eaton 1996]

References:
[DeFrank 1977] DeFrank, J.; Ribbons, D. p-Cymene pathway in Pseudomonas putida: initial reactions (1977), J. Bacteriol., 129, 1356-1364.
[Wigmore 1980] Wigmore, G.; Ribbons, D. p-Cymene pathway in Pseudomonas putida: selective enrichment of defective mutants by using halogenated substrate analogs (1980), J. Bacteriol., 143, 816-824.
[Eaton 1995] Eaton, R.; Chapman, P. Formation of indigo and related compounds from indolecarboxylic acids by aromatic acid-degrading bacteria: Chromogenic reactions for cloning genes encoding dioxygenases that act on aromatic acids (1995), J. Bacteriol., 177, 6983-6988.
[Eaton 1996] Eaton, R.W. p-Cumate catabolic pathway in Pseudomonas putida Fl: cloning and characterization of DNA carrying the cmt operon (1996), J. Bacteriol., 178, 1351-1362.
[Agullo 2017] Agullo, L.; Romero-Silva, M.J.; Domenech, M.; Seeger, M. p-Cymene promotes its catabolism through the p-cymene and the p-cumate pathways, activates a stress response and reduces the biofilm formation in Burkholderia xenovorans LB400 (2017), PLoS ONE, 12, e0169544 .